methacrylaldehyde (part 23 of 27)
Homo sapiens, Comparative Toxicogenomics Database, MeSH C039175

- [Air Pollutants results in increased abundance of [Acrolein co-treated with methacrylaldehyde co-treated with alpha-pinene co-treated with Ozone]] which results in decreased expression of SVEP1 mRNA (PMID 32699268)
- [Acrolein co-treated with methacrylaldehyde co-treated with alpha-pinene co-treated with Ozone] results in increased oxidation of SVIL mRNA (PMID 32699268)
- [Air Pollutants results in increased abundance of [Acrolein co-treated with methacrylaldehyde co-treated with alpha-pinene co-treated with Ozone]] which results in increased oxidation of SVIL mRNA (PMID 32699268)
- [Acrolein co-treated with methacrylaldehyde co-treated with alpha-pinene co-treated with Ozone] results in increased oxidation of SWAP70 mRNA (PMID 32699268)
- [Air Pollutants results in increased abundance of [Acrolein co-treated with methacrylaldehyde co-treated with alpha-pinene co-treated with Ozone]] which results in increased oxidation of SWAP70 mRNA (PMID 32699268)
- [Acrolein co-treated with methacrylaldehyde co-treated with alpha-pinene co-treated with Ozone] results in increased expression of SWT1 mRNA (PMID 32699268)
- [Air Pollutants results in increased abundance of [Acrolein co-treated with methacrylaldehyde co-treated with alpha-pinene co-treated with Ozone]] which results in increased expression of SWT1 mRNA (PMID 32699268)
- [Acrolein co-treated with methacrylaldehyde co-treated with Ozone] results in decreased expression of SYK mRNA (PMID 32845096)
- [Acrolein co-treated with methacrylaldehyde co-treated with alpha-pinene co-treated with Ozone] results in decreased expression of SYNE2 mRNA (PMID 32699268)
- [Acrolein co-treated with methacrylaldehyde co-treated with Ozone] results in increased oxidation of SYNE2 mRNA (PMID 32845096)
- [Air Pollutants results in increased abundance of [Acrolein co-treated with methacrylaldehyde co-treated with alpha-pinene co-treated with Ozone]] which results in decreased expression of SYNE2 mRNA (PMID 32699268)
- [Acrolein co-treated with methacrylaldehyde co-treated with alpha-pinene co-treated with Ozone] results in increased oxidation of SYNM mRNA (PMID 32699268)
- [Air Pollutants results in increased abundance of [Acrolein co-treated with methacrylaldehyde co-treated with alpha-pinene co-treated with Ozone]] which results in increased oxidation of SYNM mRNA (PMID 32699268)
- [Acrolein co-treated with methacrylaldehyde co-treated with alpha-pinene co-treated with Ozone] results in increased oxidation of SYS1 mRNA (PMID 32699268)
- [Air Pollutants results in increased abundance of [Acrolein co-treated with methacrylaldehyde co-treated with alpha-pinene co-treated with Ozone]] which results in increased oxidation of SYS1 mRNA (PMID 32699268)
- [Acrolein co-treated with methacrylaldehyde co-treated with alpha-pinene co-treated with Ozone] results in increased oxidation of SYT12 mRNA (PMID 32699268)
- [Air Pollutants results in increased abundance of [Acrolein co-treated with methacrylaldehyde co-treated with alpha-pinene co-treated with Ozone]] which results in increased oxidation of SYT12 mRNA (PMID 32699268)
- [Acrolein co-treated with methacrylaldehyde co-treated with alpha-pinene co-treated with Ozone] results in decreased expression of SYTL4 mRNA (PMID 32699268)
- [Air Pollutants results in increased abundance of [Acrolein co-treated with methacrylaldehyde co-treated with alpha-pinene co-treated with Ozone]] which results in decreased expression of SYTL4 mRNA (PMID 32699268)
- [Acrolein co-treated with methacrylaldehyde co-treated with alpha-pinene co-treated with Ozone] results in increased expression of TACC2 mRNA (PMID 32699268)
- [Air Pollutants results in increased abundance of [Acrolein co-treated with methacrylaldehyde co-treated with alpha-pinene co-treated with Ozone]] which results in increased expression of TACC2 mRNA (PMID 32699268)
- [Acrolein co-treated with methacrylaldehyde co-treated with alpha-pinene co-treated with Ozone] results in increased oxidation of TACC3 mRNA (PMID 32699268)
- [Air Pollutants results in increased abundance of [Acrolein co-treated with methacrylaldehyde co-treated with alpha-pinene co-treated with Ozone]] which results in increased oxidation of TACC3 mRNA (PMID 32699268)
- [Acrolein co-treated with methacrylaldehyde co-treated with alpha-pinene co-treated with Ozone] results in increased oxidation of TADA2A mRNA (PMID 32699268)
- [Air Pollutants results in increased abundance of [Acrolein co-treated with methacrylaldehyde co-treated with alpha-pinene co-treated with Ozone]] which results in increased oxidation of TADA2A mRNA (PMID 32699268)
- [Acrolein co-treated with methacrylaldehyde co-treated with alpha-pinene co-treated with Ozone] results in decreased expression of and results in increased oxidation of TADA3 mRNA (PMID 32699268)
- [Air Pollutants results in increased abundance of [Acrolein co-treated with methacrylaldehyde co-treated with alpha-pinene co-treated with Ozone]] which results in decreased expression of and results in increased oxidation of TADA3 mRNA (PMID 32699268)
- [Acrolein co-treated with methacrylaldehyde co-treated with alpha-pinene co-treated with Ozone] results in decreased expression of TAF1 mRNA (PMID 32699268)
- [Air Pollutants results in increased abundance of [Acrolein co-treated with methacrylaldehyde co-treated with alpha-pinene co-treated with Ozone]] which results in decreased expression of TAF1 mRNA (PMID 32699268)
- [Acrolein co-treated with methacrylaldehyde co-treated with alpha-pinene co-treated with Ozone] results in increased expression of TAF6 mRNA (PMID 32699268)
- [Acrolein co-treated with methacrylaldehyde co-treated with Ozone] results in increased expression of TAF6 mRNA (PMID 32845096)
- [Air Pollutants results in increased abundance of [Acrolein co-treated with methacrylaldehyde co-treated with alpha-pinene co-treated with Ozone]] which results in increased expression of TAF6 mRNA (PMID 32699268)
- [Acrolein co-treated with methacrylaldehyde co-treated with alpha-pinene co-treated with Ozone] results in increased oxidation of TAGLN mRNA (PMID 32699268)
- [Air Pollutants results in increased abundance of [Acrolein co-treated with methacrylaldehyde co-treated with alpha-pinene co-treated with Ozone]] which results in increased oxidation of TAGLN mRNA (PMID 32699268)
- [Acrolein co-treated with methacrylaldehyde co-treated with Ozone] results in increased expression of TANGO2 mRNA (PMID 32845096)
- [Acrolein co-treated with methacrylaldehyde co-treated with alpha-pinene co-treated with Ozone] results in decreased expression of TAOK2 mRNA (PMID 32699268)
- [Air Pollutants results in increased abundance of [Acrolein co-treated with methacrylaldehyde co-treated with alpha-pinene co-treated with Ozone]] which results in decreased expression of TAOK2 mRNA (PMID 32699268)
- [Acrolein co-treated with methacrylaldehyde co-treated with alpha-pinene co-treated with Ozone] results in increased oxidation of TAP1 mRNA (PMID 32699268)
- [Air Pollutants results in increased abundance of [Acrolein co-treated with methacrylaldehyde co-treated with alpha-pinene co-treated with Ozone]] which results in increased oxidation of TAP1 mRNA (PMID 32699268)
- [Acrolein co-treated with methacrylaldehyde co-treated with alpha-pinene co-treated with Ozone] results in increased expression of TARDBP mRNA (PMID 32699268)
- [Air Pollutants results in increased abundance of [Acrolein co-treated with methacrylaldehyde co-treated with alpha-pinene co-treated with Ozone]] which results in increased expression of TARDBP mRNA (PMID 32699268)
- [Acrolein co-treated with methacrylaldehyde co-treated with Ozone] results in increased oxidation of TARS mRNA (PMID 32845096)
- [Acrolein co-treated with methacrylaldehyde co-treated with alpha-pinene co-treated with Ozone] results in increased oxidation of TARS1 mRNA (PMID 32699268)
- [Air Pollutants results in increased abundance of [Acrolein co-treated with methacrylaldehyde co-treated with alpha-pinene co-treated with Ozone]] which results in increased oxidation of TARS1 mRNA (PMID 32699268)
- [Acrolein co-treated with methacrylaldehyde co-treated with alpha-pinene co-treated with Ozone] results in increased oxidation of TASOR mRNA (PMID 32699268)
- [Air Pollutants results in increased abundance of [Acrolein co-treated with methacrylaldehyde co-treated with alpha-pinene co-treated with Ozone]] which results in increased oxidation of TASOR mRNA (PMID 32699268)
- [Acrolein co-treated with methacrylaldehyde co-treated with alpha-pinene co-treated with Ozone] results in increased oxidation of TATDN1 mRNA (PMID 32699268)
- [Air Pollutants results in increased abundance of [Acrolein co-treated with methacrylaldehyde co-treated with alpha-pinene co-treated with Ozone]] which results in increased oxidation of TATDN1 mRNA (PMID 32699268)
- [Acrolein co-treated with methacrylaldehyde co-treated with alpha-pinene co-treated with Ozone] results in increased oxidation of TATDN3 mRNA (PMID 32699268)
- [Air Pollutants results in increased abundance of [Acrolein co-treated with methacrylaldehyde co-treated with alpha-pinene co-treated with Ozone]] which results in increased oxidation of TATDN3 mRNA (PMID 32699268)
- [Acrolein co-treated with methacrylaldehyde co-treated with alpha-pinene co-treated with Ozone] results in increased oxidation of TBC1D1 mRNA (PMID 32699268)
- [Air Pollutants results in increased abundance of [Acrolein co-treated with methacrylaldehyde co-treated with alpha-pinene co-treated with Ozone]] which results in increased oxidation of TBC1D1 mRNA (PMID 32699268)
- [Acrolein co-treated with methacrylaldehyde co-treated with alpha-pinene co-treated with Ozone] results in decreased expression of and results in increased oxidation of TBC1D14 mRNA (PMID 32699268)
- [Air Pollutants results in increased abundance of [Acrolein co-treated with methacrylaldehyde co-treated with alpha-pinene co-treated with Ozone]] which results in decreased expression of and results in increased oxidation of TBC1D14 mRNA (PMID 32699268)
- [Acrolein co-treated with methacrylaldehyde co-treated with alpha-pinene co-treated with Ozone] results in increased oxidation of TBC1D15 mRNA (PMID 32699268)
- [Air Pollutants results in increased abundance of [Acrolein co-treated with methacrylaldehyde co-treated with alpha-pinene co-treated with Ozone]] which results in increased oxidation of TBC1D15 mRNA (PMID 32699268)
- [Acrolein co-treated with methacrylaldehyde co-treated with alpha-pinene co-treated with Ozone] results in increased oxidation of TBC1D16 mRNA (PMID 32699268)
- [Air Pollutants results in increased abundance of [Acrolein co-treated with methacrylaldehyde co-treated with alpha-pinene co-treated with Ozone]] which results in increased oxidation of TBC1D16 mRNA (PMID 32699268)
- [Acrolein co-treated with methacrylaldehyde co-treated with Ozone] results in increased oxidation of TBC1D2 mRNA (PMID 32845096)
- [Acrolein co-treated with methacrylaldehyde co-treated with alpha-pinene co-treated with Ozone] results in increased oxidation of TBC1D23 mRNA (PMID 32699268)
- [Acrolein co-treated with methacrylaldehyde co-treated with Ozone] results in increased oxidation of TBC1D23 mRNA (PMID 32845096)
- [Air Pollutants results in increased abundance of [Acrolein co-treated with methacrylaldehyde co-treated with alpha-pinene co-treated with Ozone]] which results in increased oxidation of TBC1D23 mRNA (PMID 32699268)
- [Acrolein co-treated with methacrylaldehyde co-treated with alpha-pinene co-treated with Ozone] results in increased oxidation of TBC1D5 mRNA (PMID 32699268)
- [Air Pollutants results in increased abundance of [Acrolein co-treated with methacrylaldehyde co-treated with alpha-pinene co-treated with Ozone]] which results in increased oxidation of TBC1D5 mRNA (PMID 32699268)
- [Acrolein co-treated with methacrylaldehyde co-treated with alpha-pinene co-treated with Ozone] results in increased oxidation of TBC1D9B mRNA (PMID 32699268)
- [Acrolein co-treated with methacrylaldehyde co-treated with Ozone] results in increased oxidation of TBC1D9B mRNA (PMID 32845096)
- [Air Pollutants results in increased abundance of [Acrolein co-treated with methacrylaldehyde co-treated with alpha-pinene co-treated with Ozone]] which results in increased oxidation of TBC1D9B mRNA (PMID 32699268)
- [Acrolein co-treated with methacrylaldehyde co-treated with alpha-pinene co-treated with Ozone] results in increased expression of TBCD mRNA (PMID 32699268)
- [Acrolein co-treated with methacrylaldehyde co-treated with Ozone] results in increased expression of TBCD mRNA (PMID 32845096)
- [Air Pollutants results in increased abundance of [Acrolein co-treated with methacrylaldehyde co-treated with alpha-pinene co-treated with Ozone]] which results in increased expression of TBCD mRNA (PMID 32699268)
- [Acrolein co-treated with methacrylaldehyde co-treated with alpha-pinene co-treated with Ozone] results in increased oxidation of TBK1 mRNA (PMID 32699268)
- [Air Pollutants results in increased abundance of [Acrolein co-treated with methacrylaldehyde co-treated with alpha-pinene co-treated with Ozone]] which results in increased oxidation of TBK1 mRNA (PMID 32699268)
- [Acrolein co-treated with methacrylaldehyde co-treated with alpha-pinene co-treated with Ozone] results in increased oxidation of TBL3 mRNA (PMID 32699268)
- [Air Pollutants results in increased abundance of [Acrolein co-treated with methacrylaldehyde co-treated with alpha-pinene co-treated with Ozone]] which results in increased oxidation of TBL3 mRNA (PMID 32699268)
- [Acrolein co-treated with methacrylaldehyde co-treated with alpha-pinene co-treated with Ozone] results in decreased expression of TCEAL1 mRNA (PMID 32699268)
- [Air Pollutants results in increased abundance of [Acrolein co-treated with methacrylaldehyde co-treated with alpha-pinene co-treated with Ozone]] which results in decreased expression of TCEAL1 mRNA (PMID 32699268)
- [Acrolein co-treated with methacrylaldehyde co-treated with alpha-pinene co-treated with Ozone] results in increased oxidation of TCERG1 mRNA (PMID 32699268)
- [Air Pollutants results in increased abundance of [Acrolein co-treated with methacrylaldehyde co-treated with alpha-pinene co-treated with Ozone]] which results in increased oxidation of TCERG1 mRNA (PMID 32699268)
- [Acrolein co-treated with methacrylaldehyde co-treated with alpha-pinene co-treated with Ozone] results in increased expression of and results in increased oxidation of TCF12 mRNA (PMID 32699268)
- [Acrolein co-treated with methacrylaldehyde co-treated with Ozone] results in increased oxidation of TCF12 mRNA (PMID 32845096)
- [Air Pollutants results in increased abundance of [Acrolein co-treated with methacrylaldehyde co-treated with alpha-pinene co-treated with Ozone]] which results in increased expression of and results in increased oxidation of TCF12 mRNA (PMID 32699268)
- [Acrolein co-treated with methacrylaldehyde co-treated with alpha-pinene co-treated with Ozone] results in increased oxidation of TCF19 mRNA (PMID 32699268)
- [Air Pollutants results in increased abundance of [Acrolein co-treated with methacrylaldehyde co-treated with alpha-pinene co-treated with Ozone]] which results in increased oxidation of TCF19 mRNA (PMID 32699268)
- [Acrolein co-treated with methacrylaldehyde co-treated with alpha-pinene co-treated with Ozone] results in increased oxidation of TCF25 mRNA (PMID 32699268)
- [Air Pollutants results in increased abundance of [Acrolein co-treated with methacrylaldehyde co-treated with alpha-pinene co-treated with Ozone]] which results in increased oxidation of TCF25 mRNA (PMID 32699268)
- [Acrolein co-treated with methacrylaldehyde co-treated with alpha-pinene co-treated with Ozone] affects the expression of TCF4 mRNA (PMID 32699268)
- [Air Pollutants results in increased abundance of [Acrolein co-treated with methacrylaldehyde co-treated with alpha-pinene co-treated with Ozone]] which affects the expression of TCF4 mRNA (PMID 32699268)
- [Acrolein co-treated with methacrylaldehyde co-treated with alpha-pinene co-treated with Ozone] results in increased expression of TCF7L2 mRNA (PMID 32699268)
- [Air Pollutants results in increased abundance of [Acrolein co-treated with methacrylaldehyde co-treated with alpha-pinene co-treated with Ozone]] which results in increased expression of TCF7L2 mRNA (PMID 32699268)
- [Acrolein co-treated with methacrylaldehyde co-treated with alpha-pinene co-treated with Ozone] results in increased oxidation of TCHP mRNA (PMID 32699268)
- [Acrolein co-treated with methacrylaldehyde co-treated with Ozone] results in increased oxidation of TCHP mRNA (PMID 32845096)
- [Air Pollutants results in increased abundance of [Acrolein co-treated with methacrylaldehyde co-treated with alpha-pinene co-treated with Ozone]] which results in increased oxidation of TCHP mRNA (PMID 32699268)
- [Acrolein co-treated with methacrylaldehyde co-treated with alpha-pinene co-treated with Ozone] results in increased oxidation of TCOF1 mRNA (PMID 32699268)
- [Acrolein co-treated with methacrylaldehyde co-treated with Ozone] results in increased oxidation of TCOF1 mRNA (PMID 32845096)
- [Air Pollutants results in increased abundance of [Acrolein co-treated with methacrylaldehyde co-treated with alpha-pinene co-treated with Ozone]] which results in increased oxidation of TCOF1 mRNA (PMID 32699268)
- [Acrolein co-treated with methacrylaldehyde co-treated with alpha-pinene co-treated with Ozone] results in increased oxidation of TCP1 mRNA (PMID 32699268)
- [Air Pollutants results in increased abundance of [Acrolein co-treated with methacrylaldehyde co-treated with alpha-pinene co-treated with Ozone]] which results in increased oxidation of TCP1 mRNA (PMID 32699268)
- [Acrolein co-treated with methacrylaldehyde co-treated with alpha-pinene co-treated with Ozone] results in increased expression of TCTN1 mRNA (PMID 32699268)
- [Air Pollutants results in increased abundance of [Acrolein co-treated with methacrylaldehyde co-treated with alpha-pinene co-treated with Ozone]] which results in increased expression of TCTN1 mRNA (PMID 32699268)
- [Acrolein co-treated with methacrylaldehyde co-treated with alpha-pinene co-treated with Ozone] results in increased oxidation of TCTN3 mRNA (PMID 32699268)
- [Air Pollutants results in increased abundance of [Acrolein co-treated with methacrylaldehyde co-treated with alpha-pinene co-treated with Ozone]] which results in increased oxidation of TCTN3 mRNA (PMID 32699268)
- [Acrolein co-treated with methacrylaldehyde co-treated with alpha-pinene co-treated with Ozone] results in increased oxidation of TDG mRNA (PMID 32699268)
- [Air Pollutants results in increased abundance of [Acrolein co-treated with methacrylaldehyde co-treated with alpha-pinene co-treated with Ozone]] which results in increased oxidation of TDG mRNA (PMID 32699268)
- [Acrolein co-treated with methacrylaldehyde co-treated with alpha-pinene co-treated with Ozone] results in increased oxidation of TDP1 mRNA (PMID 32699268)
- [Air Pollutants results in increased abundance of [Acrolein co-treated with methacrylaldehyde co-treated with alpha-pinene co-treated with Ozone]] which results in increased oxidation of TDP1 mRNA (PMID 32699268)
- [Acrolein co-treated with methacrylaldehyde co-treated with alpha-pinene co-treated with Ozone] results in increased oxidation of TEAD4 mRNA (PMID 32699268)
- [Air Pollutants results in increased abundance of [Acrolein co-treated with methacrylaldehyde co-treated with alpha-pinene co-treated with Ozone]] which results in increased oxidation of TEAD4 mRNA (PMID 32699268)
- [Acrolein co-treated with methacrylaldehyde co-treated with alpha-pinene co-treated with Ozone] results in increased oxidation of TEDC1 mRNA (PMID 32699268)
- [Air Pollutants results in increased abundance of [Acrolein co-treated with methacrylaldehyde co-treated with alpha-pinene co-treated with Ozone]] which results in increased oxidation of TEDC1 mRNA (PMID 32699268)
- [Acrolein co-treated with methacrylaldehyde co-treated with alpha-pinene co-treated with Ozone] results in increased oxidation of TEDC2 mRNA (PMID 32699268)
- [Acrolein co-treated with methacrylaldehyde co-treated with Ozone] results in decreased expression of and results in increased oxidation of TEDC2 mRNA (PMID 32845096)
- [Air Pollutants results in increased abundance of [Acrolein co-treated with methacrylaldehyde co-treated with alpha-pinene co-treated with Ozone]] which results in increased oxidation of TEDC2 mRNA (PMID 32699268)
- [Acrolein co-treated with methacrylaldehyde co-treated with alpha-pinene co-treated with Ozone] results in decreased expression of TENT5A mRNA (PMID 32699268)
- [Air Pollutants results in increased abundance of [Acrolein co-treated with methacrylaldehyde co-treated with alpha-pinene co-treated with Ozone]] which results in decreased expression of TENT5A mRNA (PMID 32699268)
- [Acrolein co-treated with methacrylaldehyde co-treated with alpha-pinene co-treated with Ozone] results in increased expression of TEP1 mRNA (PMID 32699268)
- [Air Pollutants results in increased abundance of [Acrolein co-treated with methacrylaldehyde co-treated with alpha-pinene co-treated with Ozone]] which results in increased expression of TEP1 mRNA (PMID 32699268)
- [Acrolein co-treated with methacrylaldehyde co-treated with alpha-pinene co-treated with Ozone] results in increased oxidation of TERT mRNA (PMID 32699268)
- [Air Pollutants results in increased abundance of [Acrolein co-treated with methacrylaldehyde co-treated with alpha-pinene co-treated with Ozone]] which results in increased oxidation of TERT mRNA (PMID 32699268)
- [Acrolein co-treated with methacrylaldehyde co-treated with alpha-pinene co-treated with Ozone] results in increased oxidation of TES mRNA (PMID 32699268)
- [Air Pollutants results in increased abundance of [Acrolein co-treated with methacrylaldehyde co-treated with alpha-pinene co-treated with Ozone]] which results in increased oxidation of TES mRNA (PMID 32699268)
- [Acrolein co-treated with methacrylaldehyde co-treated with alpha-pinene co-treated with Ozone] results in increased oxidation of TEX264 mRNA (PMID 32699268)
- [Air Pollutants results in increased abundance of [Acrolein co-treated with methacrylaldehyde co-treated with alpha-pinene co-treated with Ozone]] which results in increased oxidation of TEX264 mRNA (PMID 32699268)
- [Acrolein co-treated with methacrylaldehyde co-treated with Ozone] results in increased oxidation of TFDP2 mRNA (PMID 32845096)
- [Acrolein co-treated with methacrylaldehyde co-treated with alpha-pinene co-treated with Ozone] results in increased oxidation of TFIP11 mRNA (PMID 32699268)
- [Air Pollutants results in increased abundance of [Acrolein co-treated with methacrylaldehyde co-treated with alpha-pinene co-treated with Ozone]] which results in increased oxidation of TFIP11 mRNA (PMID 32699268)
- [Acrolein co-treated with methacrylaldehyde co-treated with alpha-pinene co-treated with Ozone] results in decreased expression of and results in increased oxidation of TFPI mRNA (PMID 32699268)
- [Air Pollutants results in increased abundance of [Acrolein co-treated with methacrylaldehyde co-treated with alpha-pinene co-treated with Ozone]] which results in decreased expression of and results in increased oxidation of TFPI mRNA (PMID 32699268)
- [Acrolein co-treated with methacrylaldehyde co-treated with alpha-pinene co-treated with Ozone] results in increased oxidation of TFRC mRNA (PMID 32699268)
- [Air Pollutants results in increased abundance of [Acrolein co-treated with methacrylaldehyde co-treated with alpha-pinene co-treated with Ozone]] which results in increased oxidation of TFRC mRNA (PMID 32699268)
- [Acrolein co-treated with methacrylaldehyde co-treated with alpha-pinene co-treated with Ozone] results in increased oxidation of TGFB1I1 mRNA (PMID 32699268)
- [Air Pollutants results in increased abundance of [Acrolein co-treated with methacrylaldehyde co-treated with alpha-pinene co-treated with Ozone]] which results in increased oxidation of TGFB1I1 mRNA (PMID 32699268)
- [Acrolein co-treated with methacrylaldehyde co-treated with alpha-pinene co-treated with Ozone] results in increased oxidation of TGFBR1 mRNA (PMID 32699268)
- [Air Pollutants results in increased abundance of [Acrolein co-treated with methacrylaldehyde co-treated with alpha-pinene co-treated with Ozone]] which results in increased oxidation of TGFBR1 mRNA (PMID 32699268)
- [Acrolein co-treated with methacrylaldehyde co-treated with alpha-pinene co-treated with Ozone] results in decreased expression of TGIF1 mRNA (PMID 32699268)
- [Air Pollutants results in increased abundance of [Acrolein co-treated with methacrylaldehyde co-treated with alpha-pinene co-treated with Ozone]] which results in decreased expression of TGIF1 mRNA (PMID 32699268)
- [Acrolein co-treated with methacrylaldehyde co-treated with alpha-pinene co-treated with Ozone] affects the expression of TGOLN2 mRNA (PMID 32699268)
- [Acrolein co-treated with methacrylaldehyde co-treated with Ozone] results in increased expression of TGOLN2 mRNA (PMID 32845096)
- [Air Pollutants results in increased abundance of [Acrolein co-treated with methacrylaldehyde co-treated with alpha-pinene co-treated with Ozone]] which affects the expression of TGOLN2 mRNA (PMID 32699268)
- [Acrolein co-treated with methacrylaldehyde co-treated with alpha-pinene co-treated with Ozone] results in increased expression of THEMIS2 mRNA (PMID 32699268)
- [Air Pollutants results in increased abundance of [Acrolein co-treated with methacrylaldehyde co-treated with alpha-pinene co-treated with Ozone]] which results in increased expression of THEMIS2 mRNA (PMID 32699268)
- [Acrolein co-treated with methacrylaldehyde co-treated with alpha-pinene co-treated with Ozone] results in increased expression of and results in increased oxidation of THOC1 mRNA (PMID 32699268)
- [Air Pollutants results in increased abundance of [Acrolein co-treated with methacrylaldehyde co-treated with alpha-pinene co-treated with Ozone]] which results in increased expression of and results in increased oxidation of THOC1 mRNA (PMID 32699268)
- [Acrolein co-treated with methacrylaldehyde co-treated with alpha-pinene co-treated with Ozone] results in increased oxidation of THOC2 mRNA (PMID 32699268)
- [Air Pollutants results in increased abundance of [Acrolein co-treated with methacrylaldehyde co-treated with alpha-pinene co-treated with Ozone]] which results in increased oxidation of THOC2 mRNA (PMID 32699268)
- [Acrolein co-treated with methacrylaldehyde co-treated with Ozone] results in decreased expression of THOC6 mRNA (PMID 32845096)
- [Acrolein co-treated with methacrylaldehyde co-treated with alpha-pinene co-treated with Ozone] results in decreased expression of and results in increased oxidation of THRB mRNA (PMID 32699268)
- [Air Pollutants results in increased abundance of [Acrolein co-treated with methacrylaldehyde co-treated with alpha-pinene co-treated with Ozone]] which results in decreased expression of and results in increased oxidation of THRB mRNA (PMID 32699268)
- [Acrolein co-treated with methacrylaldehyde co-treated with alpha-pinene co-treated with Ozone] results in decreased expression of THSD4 mRNA (PMID 32699268)
- [Air Pollutants results in increased abundance of [Acrolein co-treated with methacrylaldehyde co-treated with alpha-pinene co-treated with Ozone]] which results in decreased expression of THSD4 mRNA (PMID 32699268)
- [Acrolein co-treated with methacrylaldehyde co-treated with alpha-pinene co-treated with Ozone] results in increased oxidation of TIA1 mRNA (PMID 32699268)
- [Air Pollutants results in increased abundance of [Acrolein co-treated with methacrylaldehyde co-treated with alpha-pinene co-treated with Ozone]] which results in increased oxidation of TIA1 mRNA (PMID 32699268)
- [Acrolein co-treated with methacrylaldehyde co-treated with alpha-pinene co-treated with Ozone] results in increased oxidation of TIAM1 mRNA (PMID 32699268)
- [Air Pollutants results in increased abundance of [Acrolein co-treated with methacrylaldehyde co-treated with alpha-pinene co-treated with Ozone]] which results in increased oxidation of TIAM1 mRNA (PMID 32699268)
- [Acrolein co-treated with methacrylaldehyde co-treated with alpha-pinene co-treated with Ozone] results in increased oxidation of TICRR mRNA (PMID 32699268)
- [Air Pollutants results in increased abundance of [Acrolein co-treated with methacrylaldehyde co-treated with alpha-pinene co-treated with Ozone]] which results in increased oxidation of TICRR mRNA (PMID 32699268)
- [Acrolein co-treated with methacrylaldehyde co-treated with alpha-pinene co-treated with Ozone] results in increased oxidation of TIMM17A mRNA (PMID 32699268)
- [Air Pollutants results in increased abundance of [Acrolein co-treated with methacrylaldehyde co-treated with alpha-pinene co-treated with Ozone]] which results in increased oxidation of TIMM17A mRNA (PMID 32699268)
